EC 2.7.1.144: tagatose-6-phosphate kinase

Other names: Phosphotagatokinase
Class: Transferases (EC 2.-.-.-) > Transferring phosphorus-containing groups (EC 2.7.-.-) > Phosphotransferases with an alcohol group as acceptor (EC 2.7.1.-)
Reaction catalysed:
- D-tagatofuranose 6-phosphate + ATP = D-tagatofuranose 1,6-bisphosphate + ADP + H(+)
Rhea reactions: D-tagatofuranose 6-phosphate + ATP = D-tagatofuranose 1,6-bisphosphate + ADP + H(+) (RHEA:12420)
Cofactors recorded on its proteins: Mg(2+) (4)
Pathways recorded on its proteins:
- Carbohydrate metabolism; D-tagatose 6-phosphate degradation; D-glyceraldehyde 3-phosphate and glycerone phosphate from D-tagatose 6-phosphate (50)
- Carbohydrate degradation; glycolysis; D-glyceraldehyde 3-phosphate and glycerone phosphate from D-glucose (4)

Swiss-Prot proteins (54 in 51 organisms):
- Clostridium perfringens (strain 13 / Type A): lacC (Q8XNK5)
- Enterococcus faecalis (strain ATCC 700802 / V583): lacC (Q833W9)
- Lactococcus lactis subsp. lactis (Streptococcus lactis): lacC (P23391)
- Mycobacterium tuberculosis (strain ATCC 25618 / H37Rv): pfkA (P9WID7), pfkB (P9WID3)
- Mycobacterium tuberculosis (strain CDC 1551 / Oshkosh): pfkA (P9WID6), pfkB (P9WID2)
- Staphylococcus aureus (strain COL): lacC (Q5HE12)
- Staphylococcus aureus (strain JH1): lacC (A6U3S3)
- Staphylococcus aureus (strain JH9): lacC (A5IUY2)
- Staphylococcus aureus (strain MRSA252): lacC (Q6GEN6)
- Staphylococcus aureus (strain MSSA476): lacC (Q6G7C1)
- Staphylococcus aureus (strain MW2): lacC (P0A0B8)
- Staphylococcus aureus (strain Mu3 / ATCC 700698): lacC (A7X575)
- Staphylococcus aureus (strain Mu50 / ATCC 700699): lacC (P65698)
- Staphylococcus aureus (strain N315): lacC (P65699)
- Staphylococcus aureus (strain NCTC 8325 / PS 47): lacC (P0A0B9)
- Staphylococcus aureus (strain Newman): lacC (A6QJ37)
- Staphylococcus aureus (strain USA300 / TCH1516): lacC (A8YYG0)
- Staphylococcus aureus (strain USA300): lacC (Q2FET9)
- Staphylococcus aureus (strain bovine RF122 / ET3-1): lacC (Q2YYJ5)
- Staphylococcus epidermidis (strain ATCC 12228 / FDA PCI 1200): lacC (Q8CRJ4)
- Staphylococcus epidermidis (strain ATCC 35984 / DSM 28319 / BCRC 17069 / CCUG 31568 / BM 3577 / RP62A): lacC (Q5HM37)
- Staphylococcus haemolyticus (strain JCSC1435): lacC (Q4L872)
- Streptococcus agalactiae serotype III (strain NEM316): lacC1 (Q8E4R7), lacC2 (Q8E346)
- Streptococcus agalactiae serotype Ia (strain ATCC 27591 / A909 / CDC SS700): lacC (Q3JZ20)
- Streptococcus agalactiae serotype V (strain ATCC BAA-611 / 2603 V/R): lacC (Q8DXC2)
- Streptococcus mutans serotype c (strain ATCC 700610 / UA159): lacC (P26421)
- Streptococcus pneumoniae (strain 70585): lacC (C1C7G0)
- Streptococcus pneumoniae (strain ATCC 700669 / Spain 23F-1): lacC (B8ZQ64)
- Streptococcus pneumoniae (strain ATCC BAA-255 / R6): lacC (Q8DPP1)
- Streptococcus pneumoniae (strain CGSP14): lacC (B2IPT7)
- Streptococcus pneumoniae (strain Hungary19A-6): lacC (B1IBZ5)
- Streptococcus pneumoniae (strain JJA): lacC (C1CEF2)
- Streptococcus pneumoniae (strain P1031): lacC (C1CKT7)
- Streptococcus pneumoniae (strain Taiwan19F-14): lacC (C1CRA6)
- Streptococcus pneumoniae serotype 19F (strain G54): lacC (B5E4T0)
- Streptococcus pneumoniae serotype 2 (strain D39 / NCTC 7466): lacC (Q04KC3)
- Streptococcus pneumoniae serotype 4 (strain ATCC BAA-334 / TIGR4): lacC (Q97QL2)
- Streptococcus pyogenes serotype M1: lacC (Q99Y14)
- Streptococcus pyogenes serotype M12 (strain MGAS2096): lacC (Q1J9U8)
- Streptococcus pyogenes serotype M12 (strain MGAS9429): lacC (Q1JJZ7)
- Streptococcus pyogenes serotype M18 (strain MGAS8232): lacC (Q8NZD9)
- Streptococcus pyogenes serotype M2 (strain MGAS10270): lacC (Q1JEY9)
- Streptococcus pyogenes serotype M28 (strain MGAS6180): lacC (Q48RC4)
- Streptococcus pyogenes serotype M3 (strain ATCC BAA-595 / MGAS315): lacC (P0DC12)
- Streptococcus pyogenes serotype M3 (strain SSI-1): lacC (P0DC13)
- Streptococcus pyogenes serotype M4 (strain MGAS10750): lacC (Q1J4Q3)
- Streptococcus pyogenes serotype M49 (strain NZ131): lacC (B5XII4)
- Streptococcus pyogenes serotype M5 (strain Manfredo): lacC (A2RGF2)
- Streptococcus pyogenes serotype M6 (strain ATCC BAA-946 / MGAS10394): lacC (Q5X9Y3)
- Streptococcus sanguinis (strain SK36): lacC (A3CPH5)
- Streptococcus uberis (strain ATCC BAA-854 / 0140J): lacC (B9DU93)
